# Epoxyoctadecenoates

SwissLipids class SLM:000508838.
Parent class: Octadecanoid derivatives
ChEBI: CHEBI:133586
Lipid structures in the class: 4